Pathway figure: Progress toward Alzheimer's disease treatment: Leveraging the Achilles' heel of AB oligomers?
Paper: Progress toward Alzheimer's disease treatment: Leveraging the Achilles' heel of Aβ oligomers?. Jacques Fantini, et al. Protein Sci. 2020 Aug;29(8):1748-1759. PMC7380673, F1

Caption: β‐amyloid peptide (Aβ) oligomers (and not amyloid plaques) as the root cause of Alzheimer's disease. According to the classical amyloid cascade pathway, the amyloid precursor protein (APP) is successively cleaved by two proteases (secretases), resulting in the production of the Aβ in the extracellular milieu. Excess Aβ may self‐aggregate into various assemblies, from small oligomers to large fibers and plaques, or be degraded be degraded through several distinct pathways (microglial/hepatic/renal clearance). The neurotoxicity of Aβ has been matter of speculation for several decades. It is now established that the mere presence of amyloid plaques in the brain is not correlated with Alzheimer's disease, as amyloid plaques are nontoxic structures that can be found in the brain of healthy persons with no cognitive decline. In fact, the paradigm has shifted to small Aβ oligomers, now identified as the real root mechanism of Alzheimer's disease. Once embedded in the membrane, Aβ oligomers induce Ca2+ (•) signal and free radicals that, in combination, trigger toxic downstream events leading to cell death and Alzheimer's disease pathogenesis and symptoms. Ca2+ ions activate GSK3 and CaMII kinases, which catalyze the phosphorylation of tau, a microtubule stabilizing protein. Hyperphosphorylated tau proteins detach from microtubule, self‐aggregate and form neurofibrillary tangles. All these events induce neuronal dysfunction and death. Note that Aβ oligomeric pores can be either preassembled in the extracellular milieu and then inserted in the plasma membrane or formed in the membrane by Aβ monomers under a lipid‐assisted oligomerization process. The dosage of Aβ oligomers in the cerebrospinal fluid (CSF) can be used as an early diagnosis for Alzheimer's disease but also as endpoint for assessing the efficiency of anti‐oligomer therapies. Any approach that could block the formation of Aβ oligomeric pores in the plasma membrane of brain cells could prevent and/or stop the progression of Alzheimer's disease
